RNA degradation in an organism that the file does not name
Subsystem of OptFlux repository model iCM925, a genome-scale metabolic model of an organism that the file does not name. It holds 2 reactions and 1 gene.

1. Dihydroneopterin triphosphate pyrophosphatase (DNTPPA), EC 3.6.1.67
   ahdt + h2o → dhpmp + h + ppi  (cytoplasm)
   Genes: Cbei_1824

2. Dihydroneopterin monophosphate dephosphorylase (DNMPPA), EC 3.6.1, 3.6.1.-
   dhpmp + h2o → dhnpt + pi  (cytoplasm)
   Genes: Cbei_1824